CPT1B
Type: protein
Organism: Homo sapiens
Identifier: Q92523
Protein name: Carnitine O-palmitoyltransferase 1, muscle isoform

Curated causal relations that act on it:
1. EP300 (Histone acetyltransferase p300) increases the expression of CPT1B by transcriptional regulation (indirect).
  Evidence (PMID 15199055; Chlorocebus aethiops, COS-1 cell): Furthermore, we show that the muscle carnitine palmitoyltransferase-1 and caveolin-3 promoters are directly regulated by ROR and coactivated by p300 and PGC-1. This study implicates RORs in the control of lipid homeostasis in skeletal muscle.
2. MEF2C (Myocyte-specific enhancer factor 2C) increases the expression of CPT1B by transcriptional regulation (indirect).
  Evidence (PMID 15356291; Mus musculus, adenocarcinoma cell line): Mutation analysis indicated that the MEF2 site contributed to the activation of the CPT1beta promoter by PPAR in C2C12 cells. The reporter construct containing the PPRE and the MEF2C site was synergistically activated by co-expression of PPAR, retinoid X receptor (RXR) and MEF2C in non-muscle cells. Moreover, protein-binding assays demonstrated that MEF2C and PPAR specifically bound to one another in vitro. Also for the synergistic activation of the CPT1beta gene promoter by MEF2C and PPARalpha-RXRalpha, a precise arrangement of its binding sites was essential.
3. PPARG (Peroxisome proliferator-activated receptor gamma) increases the expression of CPT1B by transcriptional regulation (indirect).
  Evidence (PMID 15356291; Mus musculus, C2C12 cell): Mutation analysis indicated that the MEF2 site contributed to the activation of the CPT1beta promoter by PPAR in C2C12 cells. The reporter construct containing the PPRE and the MEF2C site was synergistically activated by co-expression of PPAR, retinoid X receptor (RXR) and MEF2C in non-muscle cells. Moreover, protein-binding assays demonstrated that MEF2C and PPAR specifically bound to one another in vitro. Also for the synergistic activation of the CPT1beta gene promoter by MEF2C and PPARalpha-RXRalpha, a precise arrangement of its binding sites was essential.
4. PPARGC1A (Peroxisome proliferator-activated receptor gamma coactivator 1-alpha) increases the expression of CPT1B by transcriptional regulation (indirect).
  Evidence (PMID 15199055; Chlorocebus aethiops, COS-1 cell): Furthermore, we show that the muscle carnitine palmitoyltransferase-1 and caveolin-3 promoters are directly regulated by ROR and coactivated by p300 and PGC-1. This study implicates RORs in the control of lipid homeostasis in skeletal muscle.
5. RORA (Nuclear receptor ROR-alpha) increases the expression of CPT1B by transcriptional regulation (indirect).
  Evidence (PMID 15199055; Mus musculus, skeletal muscle): Furthermore, we show that the muscle carnitine palmitoyltransferase-1 and caveolin-3 promoters are directly regulated by ROR and coactivated by p300 and PGC-1. This study implicates RORs in the control of lipid homeostasis in skeletal muscle.
6. RXRA (Retinoic acid receptor RXR-alpha) increases the expression of CPT1B by transcriptional regulation (indirect).
  Evidence (PMID 15356291; Mus musculus): Mutation analysis indicated that the MEF2 site contributed to the activation of the CPT1beta promoter by PPAR in C2C12 cells. The reporter construct containing the PPRE and the MEF2C site was synergistically activated by co-expression of PPAR, retinoid X receptor (RXR) and MEF2C in non-muscle cells. Moreover, protein-binding assays demonstrated that MEF2C and PPAR specifically bound to one another in vitro. Also for the synergistic activation of the CPT1beta gene promoter by MEF2C and PPARalpha-RXRalpha, a precise arrangement of its binding sites was essential.
7. malonyl-CoA (small molecule) down-regulates the activity of CPT1B by binding.
  Evidence (PMID 14517221; Homo sapiens): Carnitine palmitoyltransferase 1A (CPT1A) is the key regulatory enzyme of hepatic long-chain fatty acid beta-oxidation. The first component of this system is CPT1, an integral mitochondrial outer membrane protein, which catalyzes the transfer of long-chain acyl group of the acyl-CoA ester to carnitine. CPT1 is tightly regulated by its physiological inhibitor malonyl-CoA, the first intermediate in fatty acid biosynthesis. Three CPT1 isoforms with various tissue distribution and encoded by distinct genes have been identified (1., 2.): a liver (CPT1A or L-CPT1) (8.), a muscle (CPT1B or M-CPT1) (9.), and a brain isoform (CPT1C).